A drug

## Properties
  Formula: C13H15Cl2NO4
  Exact mass: 319.0378
  Mol weight: 320.16

## Efficacy
  Antibacterial, Protein biosynthesis inhibitor

## Targets
  50S ribosomal subunit

## Class
  Antibacterial
  DG01576  Amphenicol type antibacterial

This drug is Cetophenicol (USAN).
KEGG drug D03452
Also called: Cetofenicol (INN)

## Classification
  Drug groups > Antibacterial > DG01576  Amphenicol type antibacterial
  Antimicrobials > Antibacterials > Protein biosynthesis inhibitor > Amphenicol

## Comment
  Amphenicol derivative

## Cross-references
  CAS: 735-52-4
  PubChem: 17397592
  LigandBox: D03452
  NIKKAJI: J6.958B
